Pathway figure: Therapeutic effect of LAV-BPIFB4 on HGPS-induced diastolic dysfunction and cellular senescence
Paper: LAV-BPIFB4 reverses progeria-associated cardiac aging by restoring diastolic function and reducing senescence. Unbin Chae, et al. Int J Biol Sci. 2026;22(4). PMC12905633, F1
Candidate Homo sapiens genes, from OCR of the figure and alias matching: GC, CNN1, ACTA2, EREG, COL4A5

Caption: Therapeutic effect of LAV-BPIFB4 on HGPS-induced diastolic dysfunction and cellular senescence. Progeria mice without AAV-mediated LAV-BPIFB4 transduction developed left ventricular diastolic dysfunction, whereas mice treated with AAV9-LAV-BPIFB4 showed functional recovery 2 months post-transduction. Treatment significantly reduced perivascular fibrosis but did not affect interstitial fibrosis, increased coronary arteriole density and vascular smooth muscle cell coverage, while aortic examination revealed no detectable atherosclerotic lesions, consistent with the early-stage nature of this HGPS model. In patient-derived HGPS fibroblasts, LAV-BPIFB4 transduction downregulated senescence and fibrotic markers without altering progerin accumulation. These effects involved inhibition of the p53-p21 pathway and modulation of EGFR-mediated fibrosis. Figure created with BioRender.com
